pronamide
Homo sapiens, Comparative Toxicogenomics Database, MeSH C001059

Pronamide results in increased expression of mRNA:
- CYP3A4 (PMID 17293382)

Interactions in context:
- pronamide inhibits the reaction [[6-fluorotestosterone co-treated with Norgestrel] binds to and results in increased activity of AR protein] (PMID 33049310)
- pronamide binds to and results in increased activity of ESR1 protein (PMID 33049310)
- pronamide binds to and results in increased activity of ESR2 protein (PMID 33049310)
- pronamide binds to and results in increased activity of NR1I2 protein (PMID 21115097, 33049310)
- pronamide binds to and results in increased activity of PPARG protein (PMID 33049310)
